TSPAN31: innate immunity interactions
Curated in InnateDB. Organism: Homo sapiens.

ELAVL1 interacts with TSPAN31 (physical association; TSPAN31 rna). anti bait coimmunoprecipitation, epithelial cell, cervical cancer cell line, PMID 19322201